MNXR187032: reaction in the MetaNetX namespace

Reaction: Reduced flavin (MNXM728242) + O2 (MNXM735438) + a 14alpha-hydroxymethylsteroid (MNXM743732) = Flavin (MNXM729101) + a 14alpha-formylsteroid (MNXM743733) + 2 H2O (WATER)
Not balanced or not checked.
Compounds:
- Reduced flavin (MNXM728242; seedM:cpd21035), C12H11N4O2*, charge 0, SMILES [*]N1C2=CC(C)=C(C)C=C2NC2C(=O)NC(=O)N=C21
- O2 (MNXM735438; chebi:15379), O2, charge 0, SMILES O=O
- a 14alpha-hydroxymethylsteroid (MNXM743732; metacycM:14a-Hydroxymethylsteroids), C20H33O*, charge 0, SMILES [*]C1CC[C@@]2(CO)C3CCC4CCCCC4(C)C3CCC12C
- Flavin (MNXM729101; seedM:cpd11630), C12H9N4O2*, charge 0, SMILES [*]N1C2=CC(C)=C(C)C=C2N=C2C(=O)NC(=O)N=C21
- a 14alpha-formylsteroid (MNXM743733; metacycM:14a-formylsteroids), C20H31O*, charge 0, SMILES [*]C1CC[C@@]2(C=O)C3CCC4CCCCC4(C)C3CCC12C
- H2O (WATER; mnx:WATER), H2O, charge 0, SMILES [H]O[H]

The same reaction in each source database:
- ModelSEED rxn46719: O2 + Reduced flavin + 14a-Hydroxymethylsteroids = 2 H2O + H+ + Flavin + 14a-formylsteroids
